DUMP biosynthesis in Thermococcus gammatolerans (strain DSM 15229 / JCM 11827 / EJ3)

Class: Pyrimidine metabolism

Sub-pathway: dUMP from dCTP (dUTP route)
Step 1 of 2: dCTP deaminase, gene dcd (TGAM_0490), UniProt C5A430, EC 3.5.4.13
  dCTP + H2O + H(+) = dUTP + NH4(+) [RHEA:22680]
  Function: Catalyzes the deamination of dCTP to dUTP.
  Evidence for the pathway: by sequence model
